REC8
Organism: Homo sapiens
Identifier: O95072
Protein name: Meiotic recombination protein REC8 homolog

Regulation collected from pathway and interaction resources:
AURKB (Aurora kinase B) inhibits REC8 [SPIKE; PMID 11940606, 15242616]
Signalling regulators without a cited paper, each inhibits REC8: ESPL1 [Wang]
Signalling regulators without a cited paper, each activates REC8: PLK1, PPP2CA, PPP2CB, PPP2R1A, PPP2R1B, PPP2R5A, PPP2R5B, PPP2R5C, PPP2R5D, PPP2R5E [Wang]

Intercellular roles and location: intracellular, transmembrane